O-antigen biosynthesis locus of Escherichia coli (PUL0198)

Experimentally studied polysaccharide utilization locus (dbCAN-PUL).
Substrate: O-antigen
Direction: biosynthesis
Organism: Escherichia coli
Genome: AB812043, 1-14195
Loci: BAQ01414.1-BAQ01426.1
Evidence: NMR, sugar utilization assay
PMID: 26706815
CAZyme families: GT2,GT2
Paper: Structure and gene cluster of the o-antigen of Escherichia coli o96. 26706815, Carbohydr Res. 2016 Feb;420:1-5. doi: 10.1016/j.carres.2015.11.005. Epub 2015 Nov 23.

Mild acid degradation of the lipopolysaccharide of Escherichia coli O96 afforded a mixture of two polysaccharides. The following structure of the pentasaccharide repeating unit of the major polymer was established by sugar analysis, Smith degradation, and (1)H and (13)C NMR spectroscopy: [Formula: see text]. The O-antigen gene cluster of E. coli O96 between conserved galF and gnd genes was found to be consistent with this structure, and hence, the major polysaccharide represents the O96-antigen. The O96-antigen structure and gene cluster are similar to those of E. coli O170, and two proteins encoded in the gene clusters of both bacteria were putatively assigned a function of galactofuranosyltransferases. The minor polymer has the same structure as a peptidoglycan-related polysaccharide reported earlier in Providencia alcalifeciens O45 and several other O-serogoups of this species (Ovchinnikova OG, Liu B, Kocharova NA, Shashkov AS, Kondakova AN, Siwinska M, Feng L, Rozalski A, Wang L, Knirel YA. Biochemistry (Moscow) 2012;77:609-15) --> 4)-beta-D-GlcpNAc-(1 --> 4)-beta-D-GlcpNAc3(Rlac-lAla)-(1 --> where Rlac-lAla indicates (R)-1-[(S)-1-carboxyethylaminocarbonyl]ethyl.

Genes in order:

wcaM, 1-906 (+)
galF, 1069-1974 (+)
wzx, 2309-3556 (+): transporter, TC 2.A.66.2.1
glf, 3568-4665 (+): CAZyme, GT2 + GT2_Glycos_transf_2
glf, 4662-5576 (+)
wzy, 5614-6864 (+): CAZyme, GT2 + GT2_Glycos_transf_2
wzy, 6869-7990 (+)
wzy, 7968-8930 (+)
wzy, 8945-9868 (+)
gnd, 9987-11393 (+)
ugd, 11642-12808 (+)
wzz, 12898-13932 (+)
hisI, 14029-14195 (-)